Protein: Gja1 (gap junction protein, alpha 1)
Species: Rattus norvegicus
Database: PhosphoSitePlus regulatory sites
Protein type: Channel, misc.; Membrane protein, integral; Membrane protein, multi-pass; Motility/polarity/chemotaxis
UniProt: P08050

Modified sites with a known effect (18):
- Y247 phosphorylation: VKGRSDPyHATTGPL | function: activity, induced; molecular association, regulation; intracellular localization; activity, inhibited | process: carcinogenesis, altered; cytoskeletal reorganization; cell growth, altered | protein binding: TUBB (disrupted); PTPN2 (induced) | note: allows anchorage-independent growth; inhibits Src activity; disrupts gap junction communication; regulation of gap junction intercellular communication | PMID 14681032; 16916748; 20676131; 24849651; 27235399; 27391443; 32956670
- S255 phosphorylation: HATTGPLsPSKDCGS | function: ubiquitination; activity, inhibited | PMID 30054380; 9535909
- S257 phosphorylation: TTGPLSPsKDCGSPK | function: activity, inhibited | note: MAPK1 mediated phosphorylatiion of Cx43 inducing inhibition of myometrial gap junctions. | PMID 16000550
- S262 phosphorylation: SPSKDCGsPKYAYFN | function: ubiquitination | process: cell cycle regulation; cell growth, induced; signaling pathway regulation; cell growth, altered | PMID 14702389; 23882217; 30054380
- K264 ubiquitylation: SKDCGSPkYAYFNGC | function: protein degradation | PMID 30054380
- Y265 phosphorylation: KDCGSPKyAYFNGCS | function: activity, induced; molecular association, regulation; intracellular localization; activity, inhibited | process: carcinogenesis, altered; cytoskeletal reorganization; cell adhesion, altered; cell growth, altered | protein binding: CTNNB1 (disrupted); Src (induced); PTPN2 (induced); DBN1 (induced) | note: allows anchorage-independent growth; inhibits Src activity; disrupts gap junction communication; regulation of gap junction intercellular communication | PMID 11124251; 14681032; 16916748; 20676131; 24849651; 27280719; 27391443; 29882937; 32956670
- S279 phosphorylation: SSPTAPLsPMSPPGY | function: molecular association, regulation; ubiquitination; intracellular localization; activity, inhibited; phosphorylation | process: endocytosis, induced | protein binding: GJA1 (induced) | note: Phosphorylation of S279  impairs Cx43 assembly into gap junctions. | PMID 23363606; 23922949; 26841867; 30054380; 30981509; 9535909
- S282 phosphorylation: TAPLSPMsPPGYKLV | function: molecular association, regulation; ubiquitination; intracellular localization; activity, inhibited | process: apoptosis, induced; apoptosis, inhibited | protein binding: GJA1 (induced) | PMID 23922949; 26841867; 30054380; 30770876; 34931018; 9535909
- K303 ubiquitylation: SSCRNYNkQASEQNW | domain Connexin43 | function: protein degradation | PMID 30054380
- S306 phosphorylation: RNYNKQAsEQNWANY | domain Connexin43 | function: activity, induced | note: mutation of this site decreases single channel conductance and gating | PMID 19879542
- Y313 phosphorylation: SEQNWANySAEQNRM | domain Connexin43 | function: molecular association, regulation | process: cytoskeletal reorganization | protein binding: CTNNB1 (disrupted) | note: regulation of gap junction intercellular communication | PMID 29882937; 32956670
- S325 phosphorylation: NRMGQAGsTISNSHA | domain Connexin43 | function: intracellular localization | process: cell adhesion, induced; cell adhesion, altered; signaling pathway regulation | note: cardiomyocyte FGF signaling, maintenance of cell-cell gap junctions | PMID 12270943; 23742896
- S328 phosphorylation: GQAGSTIsNSHAQPF | domain Connexin43 | function: intracellular localization | process: cell adhesion, induced; cell adhesion, altered; signaling pathway regulation | note: cardiomyocyte FGF signaling, maintenance of cell-cell gap junctions | PMID 12270943; 23742896
- S330 phosphorylation: AGSTISNsHAQPFDF | domain Connexin43 | function: intracellular localization | process: cell adhesion, induced; cell adhesion, altered; signaling pathway regulation | note: cardiomyocyte FGF signaling, maintenance of cell-cell gap junctions | PMID 12270943; 23742896
- S365 phosphorylation: IVDQRPSsRASSRAS | function: activity, induced; protein conformation | note: channel open, (S373 dephosphorylated) | PMID 12417300; 18086922; 29021339
- S368 phosphorylation: QRPSSRAsSRASSRP | function: activity, induced; ubiquitination; intracellular localization; activity, inhibited | process: cell motility, induced; cell growth, induced | PMID 10871288; 12417300; 29021339; 30054380; 30740090; 34428599; 34698450
- S369 phosphorylation: RPSSRASsRASSRPR | function: activity, induced; intracellular localization; protein conformation | note: BIM treatment in Rin43 cells and NRK-CT cells reduced multiple open states. In ischemic hearts Cx43 was uniformly distributed around each myocyte. ; altered intracellular localization during cell cycle; gap junction/intercellular communication | PMID 12417300; 12697837; 16709897
- S373 phosphorylation: RASSRASsRPRPDDL | function: activity, induced; protein degradation; molecular association, regulation; ubiquitination; intracellular localization | protein binding: ZO1 (disrupted); 14-3-3 theta (induced); 14-3-3 zeta (induced) | note: transport to the plasma membrane | PMID 12417300; 17008717; 18163231; 25988944; 29021339
